Organism: Pseudomonas aeruginosa PAO1
Location: Secreted (Potential)
General function: Involved in N-acetylmuramoyl-L-alanine amidase activity
Specific function: Cell-wall hydrolase probably involved in cell-wall hydrolysis, septation or recycling

## Pathways
Cationic antimicrobial peptide (CAMP) resistance (pae01503)

## Metabolites
L-Alanine; L-alanine-D-glutamate-meso-2,6-diaminoheptanedioate; L-Alanine-D-glutamate-meso-2,6-diaminoheptanedioate-D-alanine; N-Acetyl-D-glucosamine(anhydrous)N-Acetylmuramic acid; N-Acetyl-D-glucosamine(anhydrous)N-Acetylmuramyl-tetrapeptide; N-Acetyl-D-glucosamine(anhydrous)N-Acetylmuramyl-tripeptide; N-Acetyl-D-muramoate; N-Acetylmuramoyl-Ala; Water

## Gene Ontology
Function: catalytic activity; hydrolase activity; hydrolase activity, acting on carbon-nitrogen (but not peptide) bonds; hydrolase activity, acting on carbon-nitrogen (but not peptide) bonds, in linear amides; N-acetylmuramoyl-L-alanine amidase activity
Process: aminoglycan metabolic process; carbohydrate metabolic process; glycosaminoglycan metabolic process; metabolic process; peptidoglycan catabolic process; peptidoglycan metabolic process; polysaccharide metabolic process; primary metabolic process

Protein: N-acetylmuramoyl-L-alanine amidase AmiB (amiB, PA4947)